Cellular redox network
Metabolic Responses to Reductive Stress. Wusheng Xiao, et al. Antioxid Redox Signal.  June 2020;32(18):1330-1347. PMC7247050, F1

Cellular redox network. Cellular redox homeostasis is maintained by a delicate balance between pro-oxidant and antioxidant systems. Cellular pro-oxidants primarily include O2•− and H2O2, which are generated by enzymes or/and mitochondrial respiration. SODs convert O2•− to H2O2, which is further neutralized to water by catalase, GPxs, and Prxs. Catalase has very low affinity for H2O2 (but with a high turnover and high catalytic efficiency) and can reduce H2O2 to water when its levels reach the millimolar range. GPxs require two molecules of reduced GSH for H2O2 reduction and GSH is oxidized to GSSG in this reaction. GSH can also be used by glutaredoxins [Grx-(SH)2] to reduce protein intra/inter-disulfide (PS2 or PSSG) into reduced protein cysteinyl residues (P[SH]2 or PSH + GSH). The recycling of GSSG to GSH is catalyzed by GR, which utilizes NADPH as an electron donor. Prxs extract electrons from reduced thioredoxins [Trx-(SH)2] to reduce H2O2 or organic hydroperoxides (ROOH) to H2O or/and alcohols (ROH), respectively; and Trx-(SH)2 is simultaneously oxidized into Trx-S2. Like GSH, Trx-(SH)2 can also reduce protein disulfides into protein cysteinyls. The recycling of Trx-S2 is catalyzed by TRs using NADPH as an electron donor. NADPH is generated by G6PD in the PPP of glucose metabolism. Therefore, the cellular redox state and cell metabolism are closely linked through NADPH. Adapted from references (, ) with permission. 6-PG, 6-phosphogluconate; G-6-P, glucose-6-phosphate; G6PD, glucose-6-phosphate dehydrogenase; GPxs, glutathione peroxidases; GR, glutathione reductase; Grx, glutaredoxin; GSH, glutathione; GSSG, GSH disulfide; H2O2, hydrogen peroxide; NADPH, reduced NADP+; O2•−, superoxide anion; PPP, pentose phosphate pathway; Prxs, peroxiredoxins; PSSG, protein-glutathione disulfide; SODs, superoxide dismutases; TRs, thioredoxin reductases; Trx, thioredoxin.
